Organism: Flavobacterium johnsoniae (strain ATCC 17061 / DSM 2064 / JCM 8514 / BCRC 14874 / CCUG 350202 / NBRC 14942 / NCIMB 11054 / UW101) (Cytophaga johnsonae)

Sub-pathway: D-glyceraldehyde 3-phosphate from glycerone phosphate
Step 1 of 1: Triosephosphate isomerase, gene tpiA (Fjoh_3504), UniProt A5FE44, EC 5.3.1.1
  D-glyceraldehyde 3-phosphate = dihydroxyacetone phosphate [RHEA:18585]
  Location: Cytoplasm
  Evidence for the pathway: by sequence model

Sub-pathway: pyruvate from D-glyceraldehyde 3-phosphate
Step 3 of 5: 2,3-bisphosphoglycerate-independent phosphoglycerate mutase, gene gpmI (Fjoh_1764), UniProt A5FJ26, EC 5.4.2.12
  (2R)-2-phosphoglycerate = (2R)-3-phosphoglycerate [RHEA:15901]
  Cofactors: Mn(2+)
  Evidence for the pathway: by sequence model
Step 4 of 5: Enolase, gene eno (Fjoh_0368), UniProt A5FN12, EC 4.2.1.11
  (2R)-2-phosphoglycerate = phosphoenolpyruvate + H2O [RHEA:10164]
  Cofactors: Mg(2+)
  Location: Cytoplasm. Secreted. Cell surface
  Evidence for the pathway: by sequence model

Pathway: glycolysis (carbohydrate degradation) in Flavobacterium johnsoniae (strain ATCC 17061 / DSM 2064 / JCM 8514 / BCRC 14874 / CCUG 350202 / NBRC 14942 / NCIMB 11054 / UW101) (Cytophaga johnsonae).
